Pathway figure: Cyclic AMP produced inside mitochondria regulates oxidative phosphorylation
Paper: Cyclic AMP produced inside mitochondria regulates oxidative phosphorylation. Rebeca Acin-Perez, et al. Cell Metab. ;9(3):265-276. PMC2684673, F6

Caption: Activators and inhibitors of the various steps of the CO2-HCO3−-sAC-cAMP-PKA pathway are indicated. Abbreviations: PM, plasma membrane. OM, outer mitochondrial membrane. IMS, inter membrane space. IM, inner mitochondrial membrane. PKA, protein kinase A. sAC, soluble adenylyl cyclase. CA, carbonic anhydrase, KH7, inhibitor of sAC. H89 and PKI (PKI 14-22), inhibitors of PKA. PDE, phosphodiesterase. I through V indicate respiratory chain complexes (I–IV) and Complex V (ATPase).
